Ligand: IL-37
Type: peptide

Targets:
- Interleukin-18 receptor [IL18R1|IL18RAP] (agonist; human)
- single Ig and TIR domain containing [SIGIRR] (agonist; human; PMID 25729923)